Catsper1au PMID:29042633
Organism: Mus musculus
Type: Gene Ontology causal activity model
Gene products: Actb, Catsper1au

Other statements:
- Actb (located in cytoplasm) [direct assay: PMID 29042633]
- Actb (located in nucleus) [direct assay: PMID 29042633]
- Catsper1au (located in nucleus) [direct assay: PMID 29042633]